KCNQ2 and KCNQ3-related epilepsy
Homo sapiens pathway, WikiPathways WP5599
Classified as: disease pathway; neuron; cardiac muscle cell; smooth muscle cell

This pathway incorporates biological processes involved in KCNQ2- and KCNQ3-related epilepsies. The biomolecular interactions and epilepsy phenotypes around KCNQ2 and KCNQ3 are depicted.

How the pathway is wired:
- KCNQ1 -- Kv7.1 (KCNQ1) (PMID 16382104)
- KCNQ2 -- Kv7.2 (KCNQ2) (PMID 16382104)
- KCNQ3 -- Kv7.3 (KCNQ3) (PMID 16382104s)
- KCNQ4 -- Kv7.4 (KCNQ4) (PMID 16382104)
- KCNQ5 -- Kv7.5 (KCNQ5) (PMID 16382104)
- BACE1 binds SCN2A (PMID 17576410, 21182789)
- SCN2A -> Nav1.2 (SCN2A) (transcription/translation) (PMID 37578743, 11144347)
- Nav1.2 (SCN2A) -- Self-limited neonatal-infantile epilepsy (SLNIE)
- GABA stimulates (Kv7.3 (KCNQ3), Kv7.2 (KCNQ2)) (PMID 35629827)
- SCN4B stimulates SCN2A (inhibited by PRRT2; PMID 24297919, 36441479)
- NEDD4L binds KCNQ3 (PMID 17322297)
- NEDD4L binds KCNQ5 (PMID 17322297)
- KCNQ3 -- Self-limited familial neonatal epilepsy (SLFNE) Self-limited familial infantile epilepsy (SLFIE) Neurodevelopmental disorder with/without seizures (NDD)
- KCNQ3 -> Kv7.3 (KCNQ3) (transcription/translation) (PMID 20940059, 16382104)
- KCNQ3 binds CALM1 (PMID 12223552)
- CALM1 binds SCN8A (PMID 29606593)
- CALM1 stimulates CAMK2A (PMID 18817731)
- CALM1 -> Calmodulin-1 (CALM1) (transcription/translation) (PMID 26969752)
- SCN8A -> Nav1.6 (SCN8A) (transcription/translation) (PMID 24194747, 11144347)
- Nav1.6 (SCN8A) -- Benign familial infantile epilepsy (BFIE)
- Calmodulin-1 (CALM1) binds SCN2A (PMID 34575961)
- Calmodulin-1 (CALM1) stimulates Ca²⁺ (PMID 11331200)
- Calmodulin-1 (CALM1) stimulates Ca²⁺ [endoplasmic reticulum] (PMID 11331200)
- Ca²⁺ stimulates nPKCε (PRKCE) (PMID 10228151)
- nPKCε (PRKCE) binds SNAP25 (PMID 20053906)
- Ca²⁺ [endoplasmic reticulum] inhibits (Kv7.3 (KCNQ3), Kv7.2 (KCNQ2)) (PMID 26687932)
- Ca²⁺ [endoplasmic reticulum] stimulates PIP2 (PMID 26687932)
- PIP2 binds ANK3 (PMID 12670425)
- ANK3 binds (Kv7.3 (KCNQ3), Kv7.2 (KCNQ2)) (PMID 16525039)
- KCNQ5 -- Benign familial neonatal-infantile epilepsy (BFNIE)
- KCNQ5 -> Kv7.5 (KCNQ5) (transcription/translation)
- PRRT2 binds (VAMP2, STX1A, SNAP25) (PMID 25194488, 26598493)
- GIGYF1 binds KCNQ2 (PMID 36950384)
- KCNQ2 -- Self-limited familial neonatal epilepsy (SLFNE) Neonatal-onset developmental and epileptic encephalopathy (NEO-DEE)
- KCNQ2 -> Kv7.2 (KCNQ2) (transcription/translation) (PMID 20940059, 16382104)
- FGF12 binds SCN2A (PMID 21566136)
- NEDD4 binds SCN2A (PMID 15548568)
- AKAP5 binds PRKACA
- AKAP5 binds KCNQ2 (PMID 20188672)
- AKAP5 binds nPKCε (PRKCE) (PMID 9202019)
- AKAP5 binds CALM1 (PMID 9202019)
- PRKACA -> PKA (transcription/translation)
- (TRAPPC3, TRAPPC2, TRAPPC6B) stimulates RAB11A (PMID 33277614)
- RAB11A binds GLUT3 (PMID 25526803)
- GLUT3 binds glucose (PMID 18577699)
- FGF13 binds SCN2A (PMID 19406745)
- STX1A binds KCNQ2 (PMID 16169070)
- Neurodevelopmental disorder with epilepsy -- TRAPPC3 [golgi apparatus]
- TRAPPC3 [golgi apparatus] stimulates RAB1A (PMID 34229011)
- PRKCE -> nPKCε (PRKCE) (transcription/translation) (PMID 27312950)
- DAG1 binds nPKCε (PRKCE) (PMID 35577811)
- IP3 binds ITPR1 (PMID 32290556)
- ITPR1 stimulates Ca²⁺ [endoplasmic reticulum] (PMID 37393815)
- Intellectual disability with seizures * suspected proven in mice models (epileptic encelopathy) -- SNAP25

Also drawn, without a connecting line: Kv7.3 (KCNQ3); Kv7.2 (KCNQ2); Na⁺; TRAPPC2 [golgi apparatus]; TRAPPC6B [golgi apparatus]; VAMP2

Members (33): KCNQ5, BACE1, NEDD4L, RAB1A, SCN2A, KCNQ1, PKA, KCNQ3, TRAPPC3, PRKACA, CALM1, GIGYF1, AKAP5, VAMP2, DAG1, TRAPPC2, SCN8A, KCNQ2, ITPR1, SCN4B, NEDD4, TRAPPC6B, FGF13, ANK3, FGF12, STX1A, SNAP25, PRKCE, PRRT2, KCNQ4, CAMK2A, GLUT3, RAB11A

Compounds: IP3 (CHEBI:16595), GABA (CHEBI:16865), Ca²⁺ (CHEBI:29108), glucose (CHEBI:17234), PIP2 (CHEBI:18348), Na⁺ (CHEBI:29101)

Diagram labels: mutations in the channels lead to phenotypically similiar epilepsies - BFNE and BFNIE; cardiac cells; excitatory and inhibitory neurons; sensory outer hair cells; smooth muscle tissue and CNS; voltage gated potassium ion channels; voltage gated sodium ion channels; ubiquitination; text description; physical binding; inhibition; phosphorylation; ion channel current; transporter interaction; ubiniquation; TRAPP complex; t-SNARE complex; phosphorylation at ser178; mice model trafficking; this binding activates PKC and translocates it at the membrane where it phosphorylates SNAP25; this binding occurs at the intracellular membrane; presynaptic terminal of inhibitory or excitatory neuron
References:
- Gutman GA et al. (2005) International Union of Pharmacology. LIII. Nomenclature and molecular relationships of voltage-gated potassium channels. Pharmacol Rev. PMID 16382104s
- Valente P et al. (2023) A Push-Pull Mechanism Between PRRT2 and β4-subunit Differentially Regulates Membrane Exposure and Biophysical Properties of NaV1.2 Sodium Channels. Mol Neurobiol. PMID 36441479
- Harris NJ et al. (2021) Biochemical Insight into Novel Rab-GEF Activity of the Mammalian TRAPPIII Complex. J Mol Biol. PMID 34229011
- Reddy Chichili VP et al. (2013) Structural basis for the modulation of the neuronal voltage-gated sodium channel NaV1.6 by calmodulin. Sci Rep. PMID 23942337
- Wadsworth PA et al. (2020) JAK2 regulates Nav1.6 channel function via FGF14(Y158) phosphorylation. Biochim Biophys Acta Mol Cell Res. PMID 32599005
- Hoshi N et al. (2010) Interaction with AKAP79 modifies the cellular pharmacology of PKC. Mol Cell. PMID 20188672
- Lau CG et al. (2010) SNAP-25 is a target of protein kinase C phosphorylation critical to NMDA receptor trafficking. J Neurosci. PMID 20053906
- Heron SE et al. (2002) Sodium-channel defects in benign familial neonatal-infantile seizures. Lancet. PMID 12243921
- Gardella E et al. (2016) Benign infantile seizures and paroxysmal dyskinesia caused by an SCN8A mutation. Ann Neurol. PMID 26677014
- . PMID 31928904
- Ekberg J et al. (2007) Regulation of the voltage-gated K(+) channels KCNQ2/3 and KCNQ3/5 by ubiquitination.Novel role for Nedd4-2. J Biol Chem. PMID 17322297
- Scruggs SB et al. (2016) PRKCE gene encoding protein kinase C-epsilon-Dual roles at sarcomeres and mitochondria in cardiomyocytes. Gene. PMID 27312950
- Rosker C et al. (2007) The TTX metabolite 4,9-anhydro-TTX is a highly specific blocker of the Na(v1.6) voltage-dependent sodium channel. Am J Physiol Cell Physiol. PMID 17522141
- Baek JH et al. (2014) Reciprocal changes in phosphorylation and methylation of mammalian brain sodium channels in response to seizures. J Biol Chem. PMID 24737319
- Goetz R et al. (2009) Crystal structure of a fibroblast growth factor homologous factor (FHF) defines a conserved surface on FHFs for binding and modulation of voltage-gated sodium channels. J Biol Chem. PMID 19406745
- Zhang H et al. (2003) PIP(2) activates KCNQ channels, and its hydrolysis underlies receptor-mediated inhibition of M currents. Neuron. PMID 12670425
- Johnson CN et al. (2018) A Mechanism of Calmodulin Modulation of the Human Cardiac Sodium Channel. Structure. PMID 29606593
- Wagnon JL et al. (2015) Recurrent and Non-Recurrent Mutations of SCN8A in Epileptic Encephalopathy. Front Neurol. PMID 26029160
- Rougier JS et al. (2005) Molecular determinants of voltage-gated sodium channel regulation by the Nedd4/Nedd4-like proteins. Am J Physiol Cell Physiol. PMID 15548568
- Schoorlemmer J et al. (2001) Fibroblast growth factor homologous factors are intracellular signaling proteins. Curr Biol. PMID 11378392
- Zybura AS et al. (2022) CaMKII Inhibition Attenuates Distinct Gain-of-Function Effects Produced by Mutant Nav1.6 Channels and Reduces Neuronal Excitability. Cells. PMID 35805192
- Zybura AS et al. (2020) CaMKII enhances voltage-gated sodium channel Nav1.6 activity and neuronal excitability. J Biol Chem. PMID 32611770
- Pintacuda G et al. (2023) Protein interaction studies in human induced neurons indicate convergent biology underlying autism spectrum disorders. Cell Genom. PMID 36950384
- Wayman GA et al. (2008) Calmodulin-kinases: modulators of neuronal development and plasticity. Neuron. PMID 18817731
- Faux MC et al. (1997) Regulation of the AKAP79-protein kinase C interaction by Ca2+/Calmodulin. J Biol Chem. PMID 9202019
- Seiffert S et al. (2022) Modulating effects of FGF12 variants on Na(V)1.2 and Na(V)1.6 being associated with developmental and epileptic encephalopathy and Autism spectrum disorder: A case series. EBioMedicine. PMID 36029553
- Singh SP et al. (2022) Behavior of KCNQ Channels in Neural Plasticity and Motor Disorders. Membranes (Basel). PMID 35629827
- Kim DY et al. (2007) BACE1 regulates voltage-gated sodium channels and neuronal activity. Nat Cell Biol. PMID 17576410
- Veeramah KR et al. (2012) De novo pathogenic SCN8A mutation identified by whole-genome sequencing of a family quartet affected by infantile epileptic encephalopathy and SUDEP. Am J Hum Genet. PMID 22365152
- Simpson IA et al. (2008) The facilitative glucose transporter GLUT3: 20 years of distinction. Am J Physiol Endocrinol Metab. PMID 18577699
- Wang Y et al. (2024) A Novel Ubiquitin Ligase Adaptor PTPRN Suppresses Seizure Susceptibility through Endocytosis of Na(V)1.2 Sodium Channels. Adv Sci (Weinh). PMID 38874331
- Gambardella J et al. (2020) Inositol 1,4,5-Trisphosphate Receptors in Human Disease: A Comprehensive Update. J Clin Med. PMID 32290556
- Nobile C et al. (2014) PRRT2: a major cause of infantile epilepsy and other paroxysmal disorders of childhood. Prog Brain Res. PMID 25194488
- Katti SS et al. (2022) Structural anatomy of Protein Kinase C C1 domain interactions with diacylglycerol and other agonists. Nat Commun. PMID 35577811
- Wang JJ et al. (2016) KCNQ potassium channels in sensory system and neural circuits. Acta Pharmacol Sin. PMID 26687932
- . PMID 25526803
- Simó A et al. (2019) nPKCε Mediates SNAP-25 Phosphorylation of Ser-187 in Basal Conditions and After Synaptic Activity at the Neuromuscular Junction. Mol Neurobiol. PMID 30607888
- Ogino K et al. (2015) RING finger protein 121 facilitates the degradation and membrane localization of voltage-gated sodium channels. Proc Natl Acad Sci U S A. PMID 25691753
- Pan Z et al. (2006) A common ankyrin-G-based mechanism retains KCNQ and NaV channels at electrically active domains of the axon. J Neurosci. PMID 16525039
- Solà C et al. (2001) The Ca2+/calmodulin system in neuronal hyperexcitability. Int J Biochem Cell Biol. PMID 11331200
- Butler KM et al. (2017) De novo and inherited SCN8A epilepsy mutations detected by gene panel analysis. Epilepsy Res. PMID 27875746
- Ahn M et al. (2007) Regulation of Na(v)1.2 channels by brain-derived neurotrophic factor, TrkB, and associated Fyn kinase. J Neurosci. PMID 17959796
- Gersbacher MT et al. (2010) Identification of BACE1 cleavage sites in human voltage-gated sodium channel beta 2 subunit. Mol Neurodegener. PMID 21182789
- . PMID 18172504
- Stelzl U et al. (2005) A human protein-protein interaction network: a resource for annotating the proteome. Cell. PMID 16169070
- James TF et al. (2015) The Nav1.2 channel is regulated by GSK3. Biochim Biophys Acta. PMID 25615535
- Goldin AL et al. (2000) Nomenclature of voltage-gated sodium channels. Neuron. PMID 11144347
- Thompson CH et al. (2023) Epilepsy-associated SCN2A (NaV1.2) variants exhibit diverse and complex functional properties. J Gen Physiol. PMID 37578743
- Wall ME et al. (1997) Motions of calmodulin characterized using both Bragg and diffuse X-ray scattering. Structure. PMID 9438860
- Patel RR et al. (2016) Aberrant epilepsy-associated mutant Nav1.6 sodium channel activity can be targeted with cannabidiol. Brain. PMID 27267376
- O'Brien JE et al. (2013) Sodium channel SCN8A (Nav1.6): properties and de novo mutations in epileptic encephalopathy and intellectual disability. Front Genet. PMID 24194747
- Wen H et al. (2002) Calmodulin is an auxiliary subunit of KCNQ2/3 potassium channels. J Neurosci. PMID 12223552
- Baker MR et al. (2023) Understanding IP(3)R channels: From structural underpinnings to ligand-dependent conformational landscape. Cell Calcium. PMID 37393815
- Cooper EC (2011) Made for "anchorin": Kv7.2/7.3 (KCNQ2/KCNQ3) channels and the modulation of neuronal excitability in vertebrate axons. Semin Cell Dev Biol. PMID 20940059
- Gilchrist J et al. (2013) Crystallographic insights into sodium-channel modulation by the β4 subunit. Proc Natl Acad Sci U S A. PMID 24297919
- Franchi F et al. (2023) The intramembrane COOH-terminal domain of PRRT2 regulates voltage-dependent Na(+) channels. J Biol Chem. PMID 36958475
- Kasteleijn-Nolst Trenité DG et al. (2015) Clinical and genetic analysis of a family with two rare reflex epilepsies. Seizure. PMID 26076849
- Dvorak NM et al. (2021) Pharmacological Inhibition of Wee1 Kinase Selectively Modulates the Voltage-Gated Na(+) Channel 1.2 Macromolecular Complex. Cells. PMID 34831326
- Gutman GA et al. (2005) International Union of Pharmacology. LIII. Nomenclature and molecular relationships of voltage-gated potassium channels. Pharmacol Rev. PMID 16382104
- Pan Y et al. (2020) S-Palmitoylation of the sodium channel Nav1.6 regulates its activity and neuronal excitability. J Biol Chem. PMID 32161114
- Penas C et al. (2015) GSK3 inhibitors stabilize Wee1 and reduce cerebellar granule cell progenitor proliferation. Cell Cycle. PMID 25616418
- . PMID 20053906
- Jenkins ML et al. (2020) The substrate specificity of the human TRAPPII complex's Rab-guanine nucleotide exchange factor activity. Commun Biol. PMID 33277614
- Küry S et al. (2017) De Novo Mutations in Protein Kinase Genes CAMK2A and CAMK2B Cause Intellectual Disability. Am J Hum Genet. PMID 29100089
- Shavkunov AS et al. (2013) The fibroblast growth factor 14·voltage-gated sodium channel complex is a new target of glycogen synthase kinase 3 (GSK3). J Biol Chem. PMID 23640885
- Löwe J et al. (1999) Tubulin-like protofilaments in Ca2+-induced FtsZ sheets. EMBO J. PMID 10228151
- Loranger SS et al. (2002) SNAP-25 traffics to the plasma membrane by a syntaxin-independent mechanism. J Biol Chem. PMID 12114505
- Howell VM et al. (2007) Evidence for a direct role of the disease modifier SCNM1 in splicing. Hum Mol Genet. PMID 17656373
- Wu X et al. (2021) Calmodulin Interactions with Voltage-Gated Sodium Channels. Int J Mol Sci. PMID 34575961
- Ebrahimi-Fakhari D et al. (2015) The evolving spectrum of PRRT2-associated paroxysmal diseases. Brain. PMID 26598493
- Wang C et al. (2011) Identification of novel interaction sites that determine specificity between fibroblast growth factor homologous factors and voltage-gated sodium channels. J Biol Chem. PMID 21566136
- Boczek NJ et al. (2016) Spectrum and Prevalence of CALM1-, CALM2-, and CALM3-Encoded Calmodulin Variants in Long QT Syndrome and Functional Characterization of a Novel Long QT Syndrome-Associated Calmodulin Missense Variant, E141G. Circ Cardiovasc Genet. PMID 26969752